Dihydrocaffeic acid (cpd07333) in ModelSEED biochemistry

formula C9H9O4, charge -1, mass 181.0; SMILES O=C([O-])CCc1ccc(O)c(O)c1; InChIKey DZAUWHJDUNRCTF-UHFFFAOYSA-M

Synonyms: 3,4-Dihydroxyphenylpropanoate; 3,4-Dihydroxyphenylpropionic acid; 3,4-dihydroxyphenylpropanoate; 3,4-dihydroxyphenylpropionate; 3-(3,4-dihydroxyphenyl)propanoate; hydrocaffeate; hydrocaffeic acid

KEGG C10447; MetaCyc CPD-17463; ChEBI 58744

Formed in:
- Dihydrocaffeic acid [outside] <=> Dihydrocaffeic acid [inside] (rxn12412)
- NADH + H+ + L-Dopa => NAD + NH3 + Dihydrocaffeic acid (rxn14069, EC 4.3.1.22)
- Caffeate + 3-(3,4-dihydroxyphenyl)propanoyl-CoA <=> Caffeoyl-CoA + Dihydrocaffeic acid (rxn42997, EC 2.8.3.23)
Consumed in:
- ATP + CoA + H+ + Dihydrocaffeic acid <=> PPi + AMP + 3,4-dihydroxyphenylpropionyl-coa (rxn12227)
- Dihydrocaffeic acid => 3-(3,4-Dihydroxyphenyl)lactate (rxn15818)